A drug

Properties
Formula: C25H22N6O2. C2H4O2
Exact mass: 498.2016
Mol weight: 498.53

Efficacy
Antipsoriatic, Immunosuppressant, Protein kinase C inhibitor

Targets
PRKCD
PRKCE
PRKCH
PRKCQ

Pathways of the targets
T cell receptor signaling pathway (hsa04660)
Inflammatory mediator regulation of TRP channels (hsa04750)

This drug is Sotrastaurin acetate (USAN).
KEGG drug D09718

Classification
Target-based classification of drugs > Protein kinases > Serine/threonine kinases > AGC group > PRKCD
Target-based classification of drugs > Protein kinases > Serine/threonine kinases > AGC group > PRKCE
Target-based classification of drugs > Protein kinases > Serine/threonine kinases > AGC group > PRKCH
Target-based classification of drugs > Protein kinases > Serine/threonine kinases > AGC group > PRKCQ

Comment
Transplantation, T-cell mediated acute or chronic inflammatory diseases
Chemical structure group: DG01406

Cross-references
CAS: 908351-31-5
PubChem: 124490458
LigandBox: D09718
